plastoquinol-9 biosynthesis I

Source: MetaCyc pathway diagram

Processes:
1. O2 + 4-hydroxyphenylpyruvate => CO2 + homogentisate
   catalysed by: 4-hydroxyphenylpyruvate dioxygenase (needs or is activated by Fe2+ [cytoplasm], L-ascorbate [cytoplasm]) (inhibited by sulcotrione [cytoplasm]); 4-hydroxyphenylpyruvate dioxygenase; 4-hydroxyphenylpyruvate dioxygenase (needs or is activated by Fe2+) (inhibited by (2,6-difluoro-4-hydroxyphenyl)pyruvate)
2. homogentisate + all-trans-nonaprenyl diphosphate + H+ => 2-methyl-6-all-trans-nonaprenyl-1,4-benzoquinol + diphosphate + CO2
   catalysed by: homogentisate solanyltransferase [chloroplast inner membrane]
3. SAM + 2-methyl-6-all-trans-nonaprenyl-1,4-benzoquinol => SAH + H+ + plastoquinol-9
   catalysed by: 2-methyl-6-phytyl-1,4-hydroquinone methyltransferase [chloroplast]; 2-methyl-6-phytyl-1,4-benzoquinone methyltransferase [multifunctional]

Identifier: PWY-1581
